# Module M56.5: glyoxylate cycle

Organism: Escherichia coli str. K-12 substr. MG1655
Source: Abasy Atlas
Method: natural decomposition of the regulatory network into locally independent modules

Genes:
- accA: acetyl-CoA carboxyltransferase, α subunit
- accB: biotin carboxyl carrier protein
- accC: AccC
- accD: acetyl-CoA carboxyltransferase, β subunit
- aceA: isocitrate lyase monomer
- aceB: malate synthase A
- aceK: AceK
- fabD: malonyl-CoA-ACP transacylase
- fabG: 3-oxoacyl-[acyl-carrier-protein] reductase subunit
- fabH
- fabI: enoyl-[acyl-carrier-protein] reductase subunit
- fadD: FadD
- fadE: acyl-CoA dehydrogenase
- fadI: FadI monomer
- fadJ: FadJ monomer
- fadM: thioesterase III
- fadR: FadR DNA-binding transcriptional dual regulator
- iclR: IclR transcriptional repressor
- sroD: SroD
- uspA: universal stress global stress response regulator

Enriched processes: glyoxylate cycle (GO:0006097, q = 1.2e-05); tricarboxylic acid cycle (GO:0006099, q = 1.2e-02); fatty acid metabolic process (GO:0006631, q = 1.1e-02); fatty acid biosynthetic process (GO:0006633, q = 3.7e-09); fatty acid beta-oxidation (GO:0006635, q = 1.4e-04); lipid biosynthetic process (GO:0008610, q = 8.0e-03); biotin biosynthetic process (GO:0009102, q = 2.1e-02); fatty acid elongation (GO:0030497, q = 1.1e-03); long-chain fatty acid biosynthetic process (GO:0042759, q = 1.1e-03); malonyl-CoA biosynthetic process (GO:2001295, q = 1.9e-05)
